The Prokaryotic 6 TMS Protein (Pr6Pr) Family (TC 9.B.302)

Transporter Classification Database family. Class 9: Incompletely Characterized Transport Systems; subclass 9.B: Putative transport proteins.

The Prokaryotic 6 TMS Protein (Pr6Pr) Family

Members of this family have fairly uniform sizes and topologies with about 350 aas and 6 TMSs. There are no hits in Pfam or CDC, so there are no recognized domains. Yet the family is large.